A compound

## Properties
  Formula: C18H15ClSn
  Exact mass: 385.9884
  Mol weight: 385.4747

Name of this compound: Triphenyltin chloride
KEGG compound C14413

## Cross-references
  CAS: 639-58-7
  PubChem: 17395413
  ChEBI: 35036
  NIKKAJI: J2.101F
